Dioctyl sodium sulfosuccinate and casanthranol
KEGG drug D04406
Also called: Vemas S (TN)

Properties:
* Component: Dioctyl sodium sulfosuccinate, Casanthranol

Efficacy:
* Laxative, Softener

Classification:
* Therapeutic category of drugs in Japan > 2  Agents affecting individual organs > 23  Digestive organ agents > 235  Purgatives, clysters > 2359  Others

Comment:
* Therapeutic category: 2359
* Product: D04406<JP>

Cross-references:
* PubChem: 17398095
